Caption: A A traditional perspective of AKT activation assumes that PI3K, which converts PM-associated PIP2 to PIP3 in response to Growth Factors (GF) and other stimuli, leads to PIP3-mediated recruitment of cytosolic AKT to PM. The conformational change elicited by AKT PH domain binding to PIP3 allows phosphorylation of AKT by PDK1 and mTORC2. As a result, activated AKT concertedly regulates a great variety of targets and functions in the cytosol and the nucleus, among other subcellular compartments. B Examples of physiological and pathological processes in which AKT is implicated. C Key steps of viral infection regulated by AKT.
Paper: Live and let die: signaling AKTivation and UPRegulation dynamics in SARS-CoVs infection and cancer. Mariana Suaya, et al. Cell Death Dis. 2022 Oct;13(10):846. PMC9529164, F1
Pathway figure: AKT pathway
